HSD17B13, hydroxysteroid (17-beta) dehydrogenase 13 (Homo sapiens)

Lipid-related gene in the LIPID MAPS Proteome Database (LMP004098). Gene ID 345275. UniProt Q7Z5P4.

Synonyms: NIIL497; SCDR9; SDR16C3
Alternate names: 17-beta-hydroxysteroid dehydrogenase 13; 17-beta-HSD 13; 17-beta hydroxysteroid dehydrogenase; short-chain dehydrogenase/reductase 9; short chain dehydrogenase/reductase family 16C, member 3
Map Location: 4q22.1
EC Number: 1.1.-.-
Similarity: Belongs to the short-chain dehydrogenases/reductases (SDR) family.
Subcellular Location: Secreted .
Tissue Specificity: Highly expressed in the liver. Also detected in ovary, bone marrow, kidney, brain, lung, skeletal muscle, bladder and testis.
GO function: oxidoreductase activity (IEA)
GO component: extracellular region (IEA)
Domains: Glucose/ribitol dehydrogenase; NAD(P)-binding domain; Short-chain dehydrogenase/reductase SDR